CYBA: innate immunity interactions
Curated in InnateDB. Organism: Homo sapiens.

CYBA physically associates with NCF1 (physical association). pull down, PMID 11733522
CYBA physically associates with NCF1 (physical association). pull down, PMID 16460309
CYBA physically associates with NCF1 (physical association). pull down, PMID 17126813
CYBA physically associates with NCF2 (physical association). pull down, PMID 11733522
CYBA physically associates with NOX1 (physical association). coimmunoprecipitation, aortic smooth muscle cell, PMID 15322091
CYBA physically associates with NOXO1 (physical association). pull down, PMID 17126813
CYBA physically associates with Nox1 (physical association). fluorescent resonance energy transfer, aortic smooth muscle cell, PMID 15322091
CYBA physically associates with Nox1 (physical association). fluorescent resonance energy transfer, epithelial cell, embryonic kidney cell line, PMID 15322091
CYBA physically associates with Nox4 (physical association). fluorescent resonance energy transfer, aortic smooth muscle cell, PMID 15322091
CYBA physically associates with Nox4 (physical association). fluorescent resonance energy transfer, epithelial cell, embryonic kidney cell line, PMID 15322091
CYBA physically associates with UBC (physical association). anti tag coimmunoprecipitation, epithelial cell, embryonic kidney cell line, PMID 17200123
CYBA physically associates with VHL (physical association). anti tag coimmunoprecipitation, epithelial cell, embryonic kidney cell line, PMID 17200123